Organism: Geobacillus thermodenitrificans (strain NG80-2)

Regulator: Arginine repressor, gene argR (GTNG_2320), UniProt A4IQR5
  Location: Cytoplasm
  Function: Regulates arginine biosynthesis genes.

Sub-pathway: L-arginine from L-ornithine and carbamoyl phosphate
Step 2 of 3: Argininosuccinate synthase, gene argG (GTNG_2682), UniProt A4IRS3, EC 6.3.4.5
  L-citrulline + L-aspartate + ATP = 2-(N(omega)-L-arginino)succinate + AMP + diphosphate + H(+) [RHEA:10932]
  Location: Cytoplasm
  Evidence for the pathway: by sequence model
Step 3 of 3: Argininosuccinate lyase, gene argH (GTNG_2681), UniProt A4IRS2, EC 4.3.2.1
  2-(N(omega)-L-arginino)succinate = fumarate + L-arginine [RHEA:24020]
  Location: Cytoplasm
  Evidence for the pathway: by sequence model

Sub-pathway: N(2)-acetyl-L-ornithine from L-glutamate
Step 2 of 4: Acetylglutamate kinase, gene argB (GTNG_0672), UniProt A4IL48, EC 2.7.2.8
  N-acetyl-L-glutamate + ATP = N-acetyl-L-glutamyl 5-phosphate + ADP [RHEA:14629]
  Location: Cytoplasm
  Function: Catalyzes the ATP-dependent phosphorylation of N-acetyl-L-glutamate.
  Evidence for the pathway: by sequence model
Step 3 of 4: N-acetyl-gamma-glutamyl-phosphate reductase, gene argC (GTNG_0670), UniProt A4IL46, EC 1.2.1.38
  N-acetyl-L-glutamate 5-semialdehyde + phosphate + NADP(+) = N-acetyl-L-glutamyl 5-phosphate + NADPH + H(+) [RHEA:21588]
  Location: Cytoplasm
  Evidence for the pathway: by sequence model

Pathway: L-arginine biosynthesis (amino-acid biosynthesis) in Geobacillus thermodenitrificans (strain NG80-2).
